cholestanol (cpd41518) in ModelSEED biochemistry

formula C27H48O, charge 0; SMILES CC(C)CCC[C@@H](C)[C@H]1CC[C@H]2[C@@H]3CC[C@H]4C[C@@H](O)CC[C@]4(C)[C@H]3CC[C@]12C; InChIKey QYIXCDOBOSTCEI-QCYZZNICSA-N

Synonyms: (3beta,5alpha)-cholestan-3-ol; (5alpha)-cholestan-3beta-ol; 5alpha-cholestanol; dihydrocholesterol; zymostanol

MetaCyc CPD-25278; ChEBI 86570

Consumed in:
- O2 + cholestanol + reduced [NADPH--hemoprotein reductase] <=> H2O + H+ + (24S)-hydroxycholestanol + oxidized [NADPH--hemoprotein reductase] (rxn53572)
- O2 + 2 H+ + 2 Reduced adrenodoxin + cholestanol <=> H2O + 2 Oxidized adrenodoxin + (25R)-26-hydroxycholestanol (rxn53573)
- O2 + cholestanol + reduced [NADPH--hemoprotein reductase] <=> H2O + H+ + (22S)-22-hydroxycholestanol + oxidized [NADPH--hemoprotein reductase] (rxn56804)
- NADP + cholestanol <=> NADPH + H+ + Cholesterol (rxn58287)
- O2 + Reduced flavin + cholestanol <=> H2O + H+ + Flavin + (22S)-22-hydroxycholestanol (rxn59652)